Receptor: KCNQ2
Organism: Homo sapiens
Protein name: Potassium voltage-gated channel subfamily KQT member 2

Ligands in cell-cell communication lists:
- Amitriptyline: listed by MetaLinksDB; metabolite inhibition; score 800
- Calcium: listed by MetaLinksDB; metabolite activation; score 932
- Leukotriene D4: listed by MEBOCOST; metabolite channel